Organism: Homo sapiens

Regulation collected from pathway and interaction resources:
- MYC (Myc proto-oncogene protein) activates [this gene product] [SPIKE; PMID 17093053]
- E2F1 (Transcription factor E2F1) induces transcription of [this gene product] [ENCODE-proximal, PAZAR, TFactS, TRRUST, DoRothEA confidence A; PMID 20040599]
- Binding partners, no direction known: LSM1 [HPRD, SPIKE; PMID 15231747, 17145710]; PPP1CA [HINT, IntAct; PMID 10637318, 19389623, 20926688, 29764992, 36450254]; PPP1CC [HINT, IntAct, Lit-BM-17; PMID 20926688, 23080069, 24366813, 28330616, 33961781, 26186194]; RPL5 [HINT, IntAct; PMID 20926688, 35271311]; SRSF1 [HINT, IntAct; PMID 20926688, 23604122]

Intercellular roles and location: intracellular

Target: RRP1B
Identifier: Q14684
Protein name: Ribosomal RNA processing protein 1 homolog B